Selenon (MGI:MGI:2151208)
GO-CAM causal activity model. Organism: Mus musculus.

Annotated activities:
- Selenon acts causally upstream of or within mitochondrion organization (occurs in tibialis anterior) [mutant phenotype: PMID 23325319]
- Selenon has no recorded molecular function [no data found: GO_REF:0000015]
- Selenon acts causally upstream of or within cellular response to caffeine (occurs in musculature) [mutant phenotype: PMID 23325319]
- Selenon acts causally upstream of or within multicellular organismal response to stress [mutant phenotype: PMID 21858002]
- Selenon acts causally upstream of or within skeletal muscle tissue regeneration [mutant phenotype: PMID 21131290]
- Selenon acts causally upstream of or within positive regulation of skeletal muscle cell proliferation [direct assay: PMID 21131290]
- Selenon acts causally upstream of or within lung alveolus development [mutant phenotype: PMID 23325319]
- Selenon acts causally upstream of or within response to muscle activity involved in regulation of muscle adaptation (occurs in soleus) [mutant phenotype: PMID 23325319]
- Selenon acts causally upstream of or within skeletal muscle satellite cell differentiation (occurs in skeletal muscle tissue) [mutant phenotype: PMID 21131290]
- Selenon acts causally upstream of or within respiratory system process [mutant phenotype: PMID 23325319]
- Selenon acts causally upstream of or within skeletal muscle fiber development (occurs in tibialis anterior) [mutant phenotype: PMID 23325319]
- Selenon acts causally upstream of or within cellular response to oxidative stress [mutant phenotype: PMID 23325319]
Other statements:
- Selenon (located in endoplasmic reticulum membrane) [sequence orthology: GO_REF:0000008]